DHB-thiazolinyl-PCP (cpd36922) in ModelSEED biochemistry

formula C24H33N4O11PR2S2, charge 0; SMILES *[NH2+][C@@H](COP(=O)([O-])OCC(C)(C)[C@@H](O)C(=O)NCCC(=O)NCCSC(=O)[C@@H]1CSC(c2cccc(O)c2O)=N1)C(*)=O

Synonyms: a 2,3-dihydroxybenzoylthiazolinyl-[L-cysteinyl-carrier protein]

MetaCyc DHB-thiazolinyl-PCP

Formed in:
- DHB-cysteinyl-Cysteinyl-Carrier-Proteins <=> H2O + DHB-thiazolinyl-PCP (rxn40629, EC 3.13.1.-)
Consumed in:
- N-hydroxyhistamine + DHB-thiazolinyl-PCP <=> ACP + anguibactin (rxn45653)